Pathway figure: TPL2 mediates IL-17R signaling in neuroinflammation
Paper: TPL2 mediates IL-17R signaling in neuroinflammation. Yichuan Xiao, et al. Oncotarget. 2015 Sep 8;6(26):21789-21790. PMC4673121, F1
Text mining of the figure suggests these Homo sapiens genes: AIMP2, IL17A, IL17RA, TRAF3IP2, TRAF6, CDH13, SCYL1, MAP3K8, CHUK, IKBKB, IKBKG, IKBKE, TBK1, MAP3K7, NR2C2, NFKB1, MAPK8, MAPK9, MAPK10, CRK, MAPK14, MAPK1, GRAP2, AHSA1, POLDIP2, MAPK11, MAPK12, MAPK13, EPHB2, MAPK3

Caption: IL-17 stimulate initial weak activation of IKK, which stimulates the signaling function of TPL2 via mediating phosphorylation-dependent p105 degradation. Liberated TPL2 binds to and phosphorylates TAK1, triggering TAK1 catalytic activity and the activation of JNK and p38. TAK1 also activates IKK, which serves as a positive feedback mechanism that is required for optimal activation of the TPL2-TAK1 signaling axis. IL-17-stimulated ERK activation is independent of TPL2.
